Reaction: H2O + CDPribose <-> CMP + D-Ribose 5-phosphate (SABIO-RK)

Thermus thermophilus: ADP-ribose diphosphatase (EC 3.6.1.13), TTHA0528 (Q5SKW5). Source: Molecular mechanism of the Thermus thermophilus ADP-ribose pyrophosphatase from mutational and kinetic studies (PMID 15981998).
  - H2O + CDPribose => D-Ribose 5-phosphate + CMP; rate law Michaelis-Menten; recombinant; pH 7.63, 25 °C; kcat/Km(CDPribose) 2480 M^-1 s^-1, concentration(CDPribose) 0 to 0.005 M, Km(CDPribose) 0.00136 ± 0.00018 M, concentration(unknown compound) 5e-08 to 1e-07 M, kcat 3.36 ± 0.14 s^-1